MNXR123079: [protein]-threonine phosphatase

Reaction: 2 H(+) (MNXM1) + L-threonine residue (MNXM729162) + phosphate (MNXM9) = O-phospho-L-threonine residue (MNXM21336) + H2O (WATER)
Mass and charge balanced.
EC numbers: 3.1.3; 3.1.3.-

The same reaction in each source database:
- MetaCyc RXN-9921 ([protein]-threonine phosphatase; [protein]-L-threonine phosphatase): a [protein]-O-phospho-L-threonine + H2O => a [protein]-L-threonine + phosphate
- ModelSEED rxn25938 (protein-threonine-phosphatase; RXN-9921.c): H2O + Protein-Phosphothreonines = Phosphate + Proteins-L-Threonines
